# Acetylleucyl-leucyl-norleucinal
KEGG compound C11306

[Properties]
Formula: C20H37N3O4
Exact mass: 383.2784
Mol weight: 383.5255

[Cross-references]
CAS: 110044-82-1
PubChem: 13481
ChEBI: 2423
PDB-CCD: CIB[PDBj]
NIKKAJI: J675.054K
